Regulon: NiaR regulon
Species: Clostridium kluyveri DSM 555
Database: RegPrecise 3
Biological process: NAD biosynthesis
Effector: Niacin
Regulator family: NiaR
Regulator locus tag: CKL_0014
Regulog: NiaR - Clostridia-1
Regulator type: Transcription factor
Regulation mode: repressor
Size: 4 genes in 2 operons
Method: comparative genomics reconstruction; positions are relative to the first gene's start codon

Regulated operons:
- niaX. Site: TACTGGTGTATATACATTTGTT at -36 (score 6.5). Genes: niaX (CKL_1488): Substrate-specific component NiaX of predicted niacin ECF transporter.
- nadA-nadB-nadC. Site: TACTGATGTATATACAGTAGAA at -110 (score 6.4). Genes: nadA (CKL_0748): Quinolinate synthetase (EC 4.1.99.-); nadB (CKL_0749): L-aspartate oxidase (EC 1.4.3.16); nadC (CKL_0750): Quinolinate phosphoribosyltransferase [decarboxylating] (EC 2.4.2.19).
